MNXR170450: reaction in the MetaNetX namespace

Reaction: (2R)-hydroxyhexadecanoyl-CoA (MNXM174121) = pentadecanal (MNXM4079) + formyl-CoA (MNXM738242)
Mass and charge balanced.

The same reaction in each source database:
- Rhea 55212: (2R)-hydroxyhexadecanoyl-CoA = pentadecanal + formyl-CoA
